# Macrophages
Organism: Homo sapiens
Source: UniProt tissue, tissue

Members (99):
1. ABCA1, ABCB9, ABCG1, ADGRE3, ADGRE5, APOBEC3G, APOBR, APOE, BTN3A1, BUD23, CAPG, CARD9, CCR4, CCRL2, CD4, CD47, CD53, CD80, CD84, CES1, CHRNA7, CIAO2A, CLEC12A, CLEC4A, CLEC4E, CLEC4M, CPVL, CSK, CYBC1, DAB2, DHRS2, DMBT1, DMTF1, ECSCR, EIF2AK4, FCGR2B, FCGR2C, GCA, GPR132, GPR15, GPR55, GULP1, HHLA2, HLA-E, HPGDS, HRG, IFI35, IL10, IL10RA, IL20
2. IL31RA, ILDR2, LILRB4, LPXN, MAPK13, MILR1, MPEG1, MRC2, NFKBIE, NLRP3, NMI, NOD2, NR1D1, NR1H4, OSBPL8, PARP14, PARP9, PILRA, PLA2G3, PLA2G4A, PLA2G5, PRSS33, PYDC1, RFTN1, RNF182, S100A12, SARAF, SBNO2, SLAMF1, SLC11A1, SLC15A2, SLC29A3, SMPDL3A, SUCNR1, SWAP70, TAFA4, TBXAS1, TCTA, TLR4, TMEM86A, TNFAIP8L2, TNFSF13, TNFSF13B, TPT1, TREM1, TRO, TROAP, UCP2, VPS37B